Arfip2 (MGI:MGI:1924182)
GO-CAM causal activity model. Organism: Mus musculus.

Annotated activities:
- Arfip2 has protein binding; input Syp [PMID 18706977]